HSD3B7 (3 beta-hydroxysteroid dehydrogenase type 7, Q9H2F3), Homo sapiens

Lipid metabolism enzyme curated in SwissLipids (SLP:000001321). Curated reactions: 4.

- NAD+ + 7alpha-hydroxycholesterol => NADH + 7alpha-hydroxycholest-4-en-3-one + H+ [RHEA:11897]
- 7alpha,25-dihydroxycholesterol + NAD+ => NADH + H+ + 7alpha,25-dihydroxy-4-cholesten-3-one [RHEA:47157]
- (25R)-cholest-5-ene-3beta,7alpha,26-triol + NAD+ => (25R)-7alpha,26-dihydroxycholest-4-en-3-one + NADH + H+ [RHEA:47181]
- NAD+ + (24S)-7alpha-dihydroxycholesterol => NADH + (24S)-7alpha,24-dihydroxycholest-4-en-3-one + H+ [RHEA:47201]